MNXR102597: Phosphatidylglycerol synthase (n-C18 1)

Reaction: CMP (MNXM1103302) + Phosphatidylglycerophosphate (dioctadec-9-enoyl, n-C18 1) (MNXM148433) = CDP-1,2-dioctadec-9-enoylglycerol (MNXM148138) + sn-glycerol 3-phosphate (MNXM66)
Not balanced or not checked.
Compounds:
- CMP (MNXM1103302; chebi:60377), C9H12N3O8P, charge -2, SMILES NC1=NC(=O)N([C@@H]2O[C@H](COP(=O)([O-])[O-])[C@@H](O)[C@H]2O)C=C1
- Phosphatidylglycerophosphate (dioctadec-9-enoyl, n-C18 1) (MNXM148433; biggM:pgp181_9)
- CDP-1,2-dioctadec-9-enoylglycerol (MNXM148138; biggM:cdpdodec9eg)
- sn-glycerol 3-phosphate (MNXM66; chebi:57597), C3H7O6P, charge -2, SMILES O=P([O-])([O-])OC[C@H](O)CO

The same reaction in each source database:
- BiGG PGSA181_9 (Phosphatidylglycerol synthase (n-C18 1)): CMP C9H12N3O8P + H+ + Phosphatidylglycerophosphate (dioctadec-9-enoyl, n-C18 1) = Glycerol 3-phosphate + CDP-1,2-dioctadec-9-enoylglycerol
